Back to the Future: From Appendage Development Toward Future Human Hair Follicle Neogenesis
Back to the Future: From Appendage Development Toward Future Human Hair Follicle Neogenesis. Simon C. de Groot, et al. Front Cell Dev Biol. 2021;9:661787. PMC8075059, F3

Downregulation of E-cadherin. EDA/EDAR signaling is downstream of epithelial WNT activation. EDA/EDAR signaling activates NF-κB, which in turn leads to the production of TGF-β2 by an as yet unknown mechanism. During the induction phase, TGF-β2 downregulates E-cadherin via the pSMAD pathway. E-cadherin downregulation leads to the migration of epidermal cells, which is a prerequisite for placode formation.

Automatic matches of the figure's words to Homo sapiens gene names (unchecked): EDAR, EDA, TGFB2, CDH1
